Left side:
- 4alpha-carboxy-4beta-methyl-5alpha-cholest-8-en-3beta-ol [3β-hydroxy-4β-methyl-5α-cholest-8-ene-4α-carboxylate]: CHEBI:87047; formula C29H47O3, charge -1; SMILES CC(C)CCC[C@@H](C)[C@H]1CC[C@H]2C3=C(CC[C@]12C)[C@@]1(C)CC[C@H](O)[C@@](C)(C(=O)[O-])[C@@H]1CC3
- NAD(+) [NAD(1−)]: CHEBI:57540; formula C21H26N7O14P2, charge -1; SMILES NC(=O)c1ccc[n+]([C@@H]2O[C@H](COP(=O)([O-])OP(=O)([O-])OC[C@H]3O[C@@H](n4cnc5c(N)ncnc54)[C@H](O)[C@@H]3O)[C@@H](O)[C@H]2O)c1
Right side:
- 4alpha-methyl-5alpha-cholest-8-en-3-one [4α-methyl-5α-cholest-8-en-3-one]: CHEBI:87050; formula C28H46O, charge 0; SMILES CC(C)CCC[C@@H](C)[C@H]1CC[C@H]2C3=C(CC[C@]12C)[C@@]1(C)CCC(=O)[C@@H](C)[C@@H]1CC3
- CO2 [carbon dioxide]: CHEBI:16526; formula CO2, charge 0; SMILES O=C=O
- NADH [NADH(2−)]: CHEBI:57945; formula C21H27N7O14P2, charge -2; SMILES NC(=O)C1=CN([C@@H]2O[C@H](COP(=O)([O-])OP(=O)([O-])OC[C@H]3O[C@@H](n4cnc5c(N)ncnc54)[C@H](O)[C@@H]3O)[C@@H](O)[C@H]2O)C=CC1
Reaction SMILES (left to right): [H][C@@]12CC/C3=C(/CC[C@@]4(C)[C@@]3([H])CC[C@]4([H])[C@H](C)CCCC(C)C)[C@@]1(C)CC[C@H](O)[C@@]2(C)C(=O)[O-].NC(=O)C1=CC=C[N+]([C@@H]2O[C@H](COP(=O)([O-])OP(=O)([O-])OC[C@H]3O[C@@H](N4C=NC5=C4N=CN=C5N)[C@H](O)[C@@H]3O)[C@@H](O)[C@H]2O)=C1>>[H][C@@]12CC[C@]([H])([C@H](C)CCCC(C)C)[C@@]1(C)CC/C1=C\2CC[C@@]2([H])[C@H](C)C(=O)CC[C@]12C.O=C=O.NC(=O)C1=CN([C@@H]2O[C@H](COP(=O)([O-])OP(=O)([O-])OC[C@H]3O[C@@H](N4C=NC5=C4N=CN=C5N)[C@H](O)[C@@H]3O)[C@@H](O)[C@H]2O)C=CC1
Status: approved, chemically balanced.

Enzymes curated in Swiss-Prot (4 proteins, 4 organisms):
- Mus musculus (Mouse): Nsdhl, Sterol-4-alpha-carboxylate 3-dehydrogenase, decarboxylating (Q9R1J0; physiological direction left-to-right; experimental; PMID:14567972)
- Bos taurus (Bovine): NSDHL, Sterol-4-alpha-carboxylate 3-dehydrogenase, decarboxylating (Q3ZBE9; physiological direction left-to-right; by similarity)
- Homo sapiens (Human): NSDHL, Sterol-4-alpha-carboxylate 3-dehydrogenase, decarboxylating (Q15738; physiological direction left-to-right; by similarity)
- Rattus norvegicus (Rat): Nsdhl, Sterol-4-alpha-carboxylate 3-dehydrogenase, decarboxylating (Q5PPL3; physiological direction left-to-right; by similarity)

Literature: PMID:10369263, PMID:4394229, PMID:4401584

These participants make up RHEA:47168: 4alpha-carboxy-4beta-methyl-5alpha-cholest-8-en-3beta-ol + NAD(+) = 4alpha-methyl-5alpha-cholest-8-en-3-one + CO2 + NADH
